Decrease, ATP production leads to Decrease, Chlorophyll synthesis
Key event relationship 1664, AOP-Wiki
Upstream event: Decrease, ATP production
Downstream event: Decrease, Chlorophyll synthesis

Part of:
- Reduction in photophosphorylation leading to growth inhibition in aquatic plants (AOP 245)